Text mining of the figure suggests these Homo sapiens genes: MLKL, TRADD, TRAF5, TRAF2, FADD, CYLD

Caption: TNFR1-mediated signaling pathways. After the binding of TNF to its receptor, TNFR1 undergoes a conformational change and recruits multiple proteins to form complex I, consisting of TRADD, TRAF2/5, RIP1 and cIAP1/2. The K63-linked ubiquitination of RIP1 by cIAP1/2 promotes the formation and activation of the TAK1/TAB complex and the IKKα/IKKβ/NEMO complex, which induced the NF-κB pathway and cell survival. Destabilization of complex I results in the formation of complex IIa, that contains TRADD, FADD and caspase-8. When cIAPs are blocked and RIP1 deubiquitylated by CYLD, complex IIb is formed. This consists of RIP1, RIP3, FADD, caspase-8 and FLIPL. Both IIa and IIb can initiate apoptosis. When caspase-8 is inhibited by chemical caspase inhibitors, RIP1 binds to RIP3, resulting in the formation of RIP1/RIP3 by intramolecular auto- and trans-phosphorylation. Then, RIP3 recruits and phosphorylates MLKL to form complex IIc, conventionally referred to as the necrosome. The phosphorylated MLKL then translocates from the cytosol to the plasma and intracellular membranes. The oligomerization of MLKL results in membrane pore formation, causing membrane rupture and eventually necroptosis. TNFR1, TNF receptor 1; TNF, tumor necrosis factor; TRADD, TNF-receptor-associated death domain; TRAF, TNF-receptor-associated factor; RIP, receptor-interacting serine/threonine kinase; cIAP, cellular inhibitor of apoptosis 1; TAK1, transforming growth factor-activated kinase 1; TAB, TAK1-binding protein; IKK, inhibitor of NF-κB kinase; NEMO, NF-κB essential modulator; FADD, Fas-associated protein with death domain; CYLD, CYLD lysine 63 deubiquitinase; FLIPL, FLICE-like inhibitory protein long form; MLKL, mixed lineage kinase domain like protein.
Paper: RIP1/RIP3-regulated necroptosis as a target for multifaceted disease therapy (Review). Yuping Liu, et al. Int J Mol Med. 2019 Sep;44(3):771-786. PMC6658002, Figure 2
Pathway figure: TNFR1-mediated signaling pathways
